3-[(4-amino-6-chloro-1,3,5-triazin-2-yl)amino]benzenesulfonate (cpd24118) in ModelSEED biochemistry

formula C9H7ClN5O3S, charge -1, mass 301.0; SMILES Nc1nc(Cl)nc(Nc2cccc(S(=O)(=O)[O-])c2)n1; InChIKey INKDIXXCRXOUGO-UHFFFAOYSA-M

MetaCyc CPD-13993; ChEBI 63955

Formed in:
- H2O2 + Reactive Blue 5 => 4 H+ + Phthalate + 2,2'-disulfonyl azobenzene + 3-[(4-amino-6-chloro-1,3,5-triazin-2-yl)amino]benzenesulfonate (rxn22164, EC 1.11.1.19)
- 2 H2O2 + Reactive Blue 5 => 2 H2O + 2 H+ + Phthalate + 2,2'-disulfonyl azobenzene + 3-[(4-amino-6-chloro-1,3,5-triazin-2-yl)amino]benzenesulfonate (rxn46508, EC 1.11.1.19)
- 2 H2O2 + Reactive Blue 5 => 2 H2O + 2 H+ + Phthalate + 3-[(4-amino-6-chloro-1,3,5-triazin-2-yl)amino]benzenesulfonate + 2,2'-disulfonyl azobenzene (rxn49812)